# GTP 8,9-hydrolase
KEGG reaction R00428

[Equation]
GTP + H2O <=> Formamidopyrimidine nucleoside triphosphate

[Compounds]
  H2O (C00001, H2O)
  GTP (C00044, C10H16N5O14P3)
  Formamidopyrimidine nucleoside triphosphate (C05922, C10H18N5O15P3)

[Substrate-product pairs]
  GTP / Formamidopyrimidine nucleoside triphosphate (RC00294)

[Pathways]
  Folate biosynthesis (map00790)
  Metabolic pathways (map01100)

[Modules]
  Tetrahydrofolate biosynthesis, GTP => THF (M00126)
  Tetrahydrofolate biosynthesis, mediated by PTPS, GTP => THF (M00841)
  Tetrahydrobiopterin biosynthesis, GTP => BH4 (M00842)
  L-threo-Tetrahydrobiopterin biosynthesis, GTP => L-threo-BH4 (M00843)
  PreQ1 biosynthesis, GTP => 7-Aminomethyl-7-deazaguanine (M00988)

[Enzymes]
  GTP cyclohydrolase I (EC 3.5.4.16)

[Orthologs]
  GTP cyclohydrolase IA (GCH1, folE, K01495): human GCH1; budding yeast FOL2; Arabidopsis AT3G07270; E. coli folE
  GTP cyclohydrolase IB (folE2, K09007)
  GTP cyclohydrolase I (K22391)

[Comment]
  the first step of four-step reaction (see R00424, R00428+R05046+R05048+R04639)
  subsequently R05046
